Synthesis and degradation of ketone bodies - Homo sapiens (human)
KEGG pathway hsa00072
Organism: Homo sapiens (human) (Eukaryotes > Animals > Mammals > Primates)
Class: Metabolism > Lipid metabolism

## Reactions
- (R)-3-Hydroxybutanoate <=> Acetoacetate. (R)-3-Hydroxybutanoate + NAD+ <=> Acetoacetate + NADH + H+ (R01361, EC 1.1.1.30). Catalysed by 3-hydroxybutyrate dehydrogenase: BDH1 (622), BDH2 (56898).
- Acetoacetate <=> Acetoacetyl-CoA. Succinyl-CoA + Acetoacetate <=> Succinate + Acetoacetyl-CoA (R00410, EC 2.8.3.5). Catalysed by 3-oxoacid CoA-transferase: OXCT1 (5019), OXCT2 (64064).
- Acetoacetyl-CoA + Acetyl-CoA => (S)-3-Hydroxy-3-methylglutaryl-CoA. (S)-3-Hydroxy-3-methylglutaryl-CoA + CoA <=> Acetyl-CoA + H2O + Acetoacetyl-CoA (R01978, EC 2.3.3.10). Catalysed by hydroxymethylglutaryl-CoA synthase: HMGCS1 (3157), HMGCS2 (3158).
- (S)-3-Hydroxy-3-methylglutaryl-CoA => Acetoacetate + Acetyl-CoA. (S)-3-Hydroxy-3-methylglutaryl-CoA <=> Acetyl-CoA + Acetoacetate (R01360, EC 4.1.3.4). Catalysed by hydroxymethylglutaryl-CoA lyase: HMGCL (3155).
- Acetyl-CoA <=> Acetoacetyl-CoA. 2 Acetyl-CoA <=> CoA + Acetoacetyl-CoA (R00238, EC 2.3.1.9). Catalysed by acetyl-CoA C-acetyltransferase: ACAT2 (39), ACAT1 (38).

## Compounds on the reference map, across all species
Acetyl-CoA; Acetoacetate; Acetone; Acetoacetyl-CoA; (S)-3-Hydroxy-3-methylglutaryl-CoA; (R)-3-Hydroxybutanoate

## Diseases
- H01076
- Alpha-methylacetoacetic aciduria
- H01121
- Succinyl CoA:3-oxoacid CoA transferase (SCOT) deficiency
- H01123
- HMG-CoA synthase (HMGCS) deficiency
